WEB 2086
organism not stated, Comparative Toxicogenomics Database, MeSH C052518

Interactions in context:
- WEB 2086 binds to and results in decreased activity of PTAFR protein (PMID 11479258, 7602232)

Effects on cell and tissue processes:
- WEB 2086 inhibits the reaction [PTAFR protein results in increased leukocyte chemotaxis], in Neutrophils, Cells, Cultured (PMID 1329582)
